TPO5 (SGD:S000001657)
Organism: Saccharomyces cerevisiae S288C
Type: Gene Ontology causal activity model

Annotated activities:
- TPO5 acts in polyamine transport [mutant phenotype: PMID 15668236]
- TPO5 has polyamine transmembrane transporter activity [mutant phenotype: PMID 15668236]
Other statements:
- TPO5 (located in Golgi apparatus) [direct assay: PMID 15668236]
- TPO5 (located in endoplasmic reticulum) [high throughput direct assay: PMID 26928762]